# acyl-CoA dehydrogenase
KEGG ortholog K06446
Symbol: DCAA
EC: 1.3.99.-

[Reactions catalysed]
* Adipyl-CoA + FAD <=> 5-Carboxy-2-pentenoyl-CoA + FADH2 (R06943)

[Pathways]
* Caprolactam degradation (map00930)
* Metabolic pathways (map01100)
* Microbial metabolism in diverse environments (map01120)

[Genes in model organisms]
* Pseudomonas aeruginosa PAO1: PA1631

[Cross-references]
* COG: COG1960

[References]
* Parke D et al. Cloning and genetic characterization of dca genes required for beta-oxidation of straight-chain dicarboxylic acids in Acinetobacter sp. strain ADP1. Appl Environ Microbiol 67:4817-27 (2001) doi:10.1128/AEM.67.10.4817-4827.2001
